Caption: a2V regulates Notch and TGF-β signaling in mammary gland through its role in endolysosomal acidification. The V-ATPase (orange) is responsible for acidic pH maintenance in intracellular vesicles like Golgi, endosomes and lysosomes and on the plasma membrane. During canonical Notch Signaling (pink), Notch receptor is cleaved in Golgi and translocated to the plasma membrane where further cleavage of the receptor occurs in response to ligand binding. Finally, NICD is cleaved in the endosomes translocating it to the nucleus to activate Notch target genes. Similarly, TGF-β (green) protein is glycosylated in the Golgi and complexed to latent membrane proteins to form mature TGF-β, which is secreted into the extracellular space. The binding of TGF-β to its receptor (TGF-βR) results in endocytosis and phosphorylation of Smad2, which in turn activates TGF-β target genes. Both Notch and TGF-β pathway mediators depend on V-ATPase-mediated acidification for cleavage and activation of pathway mediators by acid-dependent enzymes, sustenance of basal signaling by recycling endosomes and degradation of signaling molecules in lysosomes. Therefore, manipulation of V-ATPase activity results in dysregulated signaling, which in turn effects mammary epithelial cell fate and proliferation
Paper: The V-ATPase a2 isoform controls mammary gland development through Notch and TGF-β signaling. Sahithi Pamarthy, et al. Cell Death Dis. 2016 Nov;7(11):e2443. PMC5260869, F9
Pathway figure: a2V regulates Notch and TGFB signaling in mammary gland through its role in endolysosomal acidification
